Ligand: COMP
Organism: Homo sapiens
Protein name: Cartilage oligomeric matrix protein

Receptors in cell-cell communication lists:
CD36 (Platelet glycoprotein 4): listed by CellChatDB (via LIANA), CellChatDB v2, CellTalkDB, ConnectomeDB2025, LIANA consensus, NicheNet v1, NicheNet v2, OmniPath ligrecextra; THBS signalling; ecm-receptor; KEGG: hsa04512; stimulation; PMID 30231922
CD47 (Leukocyte surface antigen CD47): listed by CellChatDB (via LIANA), CellChatDB v2, ConnectomeDB2025, LIANA consensus, NicheNet v1, NicheNet v2, OmniPath ligrecextra, connectomeDB2020; THBS signalling; ecm-receptor; KEGG: hsa04512; secreted ligand; stimulation; PMID 20033473
ITGB3 (Integrin beta-3): listed by CellTalkDB, ConnectomeDB2025, LRdb, NicheNet v1, NicheNet v2, OmniPath ligrecextra, connectomeDB2020; secreted ligand; stimulation; PMID 32196115, 20033473
SDC1 (Syndecan-1): listed by CellChatDB (via LIANA), CellChatDB v2, LIANA consensus, NicheNet v1, NicheNet v2, OmniPath ligrecextra; THBS signalling; ecm-receptor; KEGG: hsa04512; stimulation
ITGA3+ITGB1: listed by CellChatDB (via LIANA), CellChatDB v2, Cellinker (via LIANA), LIANA consensus, OmniPath ligrecextra; THBS signalling; ecm-receptor; KEGG: hsa04512; PMID 20019333
ITGB1 (Integrin beta-1): listed by CellTalkDB, LRdb, NicheNet v1, NicheNet v2, OmniPath ligrecextra; stimulation; PMID 32196115
ITGA5 (Integrin alpha-5): listed by LIANA consensus, NicheNet v1, NicheNet v2, connectomeDB2020; secreted ligand; predicted; PMID 20033473
ITGAV+ITGB3: listed by CellChatDB (via LIANA), CellChatDB v2, LIANA consensus, OmniPath ligrecextra; THBS signalling; ecm-receptor; KEGG: hsa04512
ITGA7 (Integrin alpha-7): listed by Cellinker (via LIANA), ConnectomeDB2025, NicheNet v2; inferred from the human pair; PMID 20019333
ITGAV (Integrin alpha-V): listed by ConnectomeDB2025, NicheNet v1, NicheNet v2; PMID 20033473
SDC4 (Syndecan-4): listed by CellChatDB (via LIANA), CellChatDB v2, OmniPath ligrecextra; THBS signalling; ecm-receptor; KEGG: hsa04512; stimulation
ITGA2B (Integrin alpha-IIb): listed by NicheNet v1, NicheNet v2
ITGA3 (Integrin alpha-3): listed by NicheNet v1, NicheNet v2
COL1A1 (Collagen alpha-1(I) chain): listed by Cellinker (via LIANA)
COL1A2 (Collagen alpha-2(I) chain): listed by Cellinker (via LIANA)
NOTCH1 (Neurogenic locus notch homolog protein 1): listed by ConnectomeDB2025; inferred from the human pair; PMID 29981303